Curated chemical-gene interactions, Comparative Toxicogenomics Database (part 1 of 31)
Organism: Homo sapiens

The compound results in decreased expression of mRNA:
- ADAMTS1, ADNP, AEBP2, AMD1, ANKRD13C, ARID1A, ARID5B, ARL4C, ATP8B1, BAZ1A, BIRC3, BMP2K, CDKN1B, CHD1, CITED2, CPSF6, CREBL2, CSPP1, CXCL8, DIDO1, DNAJA2, DST, DUSP6, E2F3, EFR3A, EIF1AX, FBXW2, FZD7, GBP1, GLS, HACE1, IL6ST, IL7, IPO5, ISG20L2, KCTD12, LYN, MAP4K4, MBNL1, NHSL1, NR2F2, NRCAM, NUFIP2, PANK1, PDP1, PJA2, PKP4, PLK2, PPP4R2, PRKCI, PRP4K, PTPN12, RAD23B, RAPGEF6, RAPH1, RBM15, RESF1, REV1, RNF144B, RNF145, RO60, ROCK2, SEC63, SLC16A1, SOCS5, SON, SOX7, SPATA18, SRSF6, TDG, TFRC, TGS1, THBD, THBS1, TMEFF2, TMEM237, TMTC1, TOB1, TPD52L1, TUBGCP3, TXNIP, U2SURP, UBLCP1, UBR5, UGCG, UGT3A1, WAPL, YOD1, YTHDF2, YTHDF3, ZBTB11, ZBTB18, ZBTB41, ZBTB44, ZC3H13, ZNF148, ZNF398, ZNHIT6 (PMID 16984733)
- ARMCX1, COL2A1, HOXB-AS3, HOXD1, HOXD3, HOXD4, LHX1, NANOG, NR4A2, PRRX1, TTR (PMID 24737281)
- ANGPTL3, APOC3, MTTP, P4HB (PMID 32535746)
- DEPP1, GLUL, SPATS1, STC1 (PMID 17401462)
- BCL2A1, CCN4, PCNA (PMID 17054584)
- HES1, PTGS2, TNF (PMID 31916655)
- ABCA3, ABCC1 (PMID 18360721)
- OCLN, TJP1 (PMID 23668856)
- BCL2 (PMID 10785260)
- BIRC5 (PMID 15248904)
- CCND1 (PMID 11313997)
- CCND2 (PMID 19428934)
- CTNNB1 (PMID 11756231)
- CYP19A1 (PMID 15964185)
- LAMC1 (PMID 15561105)
- NFKB1 (PMID 29027214)
- NPM1 (PMID 10619186)
- PTGER2 (PMID 17555711)

The compound results in increased expression of mRNA:
- ACRBP, AMIGO2, ANGPTL4, ARL4C, ARRDC3, ATP5ME, BHLHE40, BTG1, C6orf52, CCDC50, CCNG2, CSF2, DNAJC4, DUSP1, EDN1, FOXQ1, GADD45B, GATA6, HMCN2, IL11, JUN, JUNB, KLF4, LBH, METTL23, NEDD9, NET1, NGF, NKX3-1, NUAK1, PLAU, PMEPA1, PXDC1, RHOB, SALL1, SERPINE1, SLC19A2, SMAD7, SNAI2, SOX18, SPANXA1, TSC22D1, UCP2, UPP1, VMP1, ZC3HAV1, ZC3HAV1L, ZEB1 (PMID 16984733)
- ABCA8, CAPN6, CNMD, CXCL14, DKK2, DLK1, EGFL6, EPB41L4B, GDF6, HDAC9, MYLK, NABP1, NFE2L3, RASGRP1, RASSF2, RGCC, RHBDD1, RPL39L, RUNX1, SLC1A6, TIMP3, VTCN1, ZFP42, ZNF22 (PMID 24737281)
- ALDH1L2, ASNS, CBS, CCPG1, CHAC1, CTH, MSMO1, PMAIP1, PSPH, SARS1, SCRG1, SLC3A2, SLC7A11, TRIB3, TUBE1, XBP1 (PMID 17401462)
- BAX, BCL2, CASP9, CYP3A4, GPX1, HMOX1, IL1B, NOS2, SOD1, TLR2, TNF, TP53 (PMID 29027214)
- ACACA, ACLY, ATF6, CD36, DDIT3, EIF2AK3, ERN1, FASN, HSPA5, SCD (PMID 32535746)
- PLIN2, PPARA, PPARD (PMID 19415698)
- ADORA3, NT5E (PMID 17568578)
- APC, CDH1 (PMID 15963497)
- BAD, CASP3 (PMID 31916655)
- EGR1, GDF15 (PMID 15509713)
- GCLC, GCLM (PMID 11909699)
- CDKN1B (PMID 19428934)
- FABP4 (PMID 15273253)
- HPGD (PMID 19501039)
- LDLR (PMID 10395027)
- MYC (PMID 10403534)
- NME1 (PMID 12192599)
- NR4A1 (PMID 10919358)
- PPARG (PMID 12483719)
- PTGS2 (PMID 10594327)
- SAT1 (PMID 16262603)
- THBS1 (PMID 18261746)
- TMPRSS2 (PMID 32808185)
- TMSB4X (PMID 15292456)

The compound results in increased expression of protein:
- DDIT3, HSPA5, PPARD, PPARG (PMID 17341418)
- ABCC3, GCLC (PMID 11820781)
- APC, CDH1 (PMID 15963497)
- BAD, BBC3 (PMID 31916655)
- EGR1, THBS1 (PMID 16227405)
- MYC, TP53 (PMID 10403534)
- PRKCE, PRKCH (PMID 10702201)
- ANXA5 (PMID 18678619)
- BAK1 (PMID 11532860)
- BAX (PMID 11005569)
- CDKN1A (PMID 15786552)
- CDKN1B (PMID 11260862)
- GDF15 (PMID 15180942)
- HSPA1A (PMID 16239242)
- ITGAM (PMID 11980903)
- LDLR (PMID 10395027)
- MAP2K4 (PMID 15804060)
- PPARA (PMID 19415698)
- PTGS1 (PMID 15482327)
- PTGS2 (PMID 10866999)
- TIMP1 (PMID 11719597)

The compound results in decreased expression of protein:
- BCL2A1, CCN4, PCNA (PMID 17054584)
- BAD, PPARD (PMID 18678619)
- CCR3, SELL (PMID 11980903)
- CDK2, CDK4 (PMID 15786552)
- HES1, TNF (PMID 31916655)
- AGT (PMID 3038419)
- BCL2 (PMID 10785260)
- BCL2L1 (PMID 11062132)
- BIRC5 (PMID 17270149)
- CCNB1 (PMID 11504793)
- CCND1 (PMID 11313997)
- CCND2 (PMID 19428934)
- CTNNB1 (PMID 11756231)
- IL6 (PMID 8520508)
- LAMC1 (PMID 15561105)
- NPPA (PMID 1421905)
- PTGER2 (PMID 17555711)
- PTGS1 (PMID 14736730)
- PTGS2 (PMID 10866311)
- REN (PMID 119300)
- STAT1 (PMID 15631656)
- TNFRSF21 (PMID 11753679)
- VEGFA (PMID 15637740)
- YWHAE (PMID 17409426)

The compound results in decreased activity of protein:
- SLC22A1, SLC22A11, SLC22A2, SLC22A6, SLC22A7, SLC22A9 (PMID 12388633)
- AKR1C1, AKR1C2, AKR1C3, AKR1C4 (PMID 12604236)
- ABCB11 (PMID 20829430)
- ABCB4 (PMID 39023798)
- ABCC1 (PMID 15581599)
- ABCC2 (PMID 22646477)
- ABCC6 (PMID 14667841)
- CDK2 (PMID 14566837)
- CTSB (PMID 11071371)
- CYP19A1 (PMID 15964185)
- DHRS11 (PMID 30926317)
- HSD11B2 (PMID 10377029)
- KNG1 (PMID 1371395)
- PPARD (PMID 10555149)
- PTGR1 (PMID 25619643)
- PTGS1 (PMID 14726416)
- PTGS2 (PMID 12517972)
- REN (PMID 3884224)
- UGT1A1 (PMID 15593333)

The compound results in increased activity of protein:
- ATF6, CASP6 (PMID 17341418)
- CA1, CA2 (PMID 11430635)
- CASP3 (PMID 12485869)
- CASP9 (PMID 11005569)
- CDKN1A (PMID 14566837)
- HPGD (PMID 19501039)
- HSF1 (PMID 10701834)
- PPARG (PMID 12065695)
- PTGDR2 (PMID 11801628)
- XDH (PMID 19470405)

The compound results in decreased secretion of protein:
- APOB, APOC3 (PMID 32535746)
- AVP, EDN1 (PMID 16133044)
- IL10, IL4 (PMID 15135802)
- IL1B, IL6 (PMID 10388637)
- IL1RN (PMID 12169827)
- INS (PMID 10909992)

The compound affects the localization of protein:
- CTNNB1 (PMID 15963497)
- CYCS (PMID 11005569)
- HSPA1A (PMID 16239242)
- HSPA8 (PMID 14706622)
- PPARG (PMID 15899809)
- PTK2 (PMID 12037131)
- RELA (PMID 18059344)
- TJP1 (PMID 23668856)

The compound results in increased phosphorylation of protein:
- MAPK1, MAPK3 (PMID 12485869)
- AKT1 (PMID 17341418)
- CTNNB1 (PMID 12813129)
- JUN (PMID 15804060)

The compound analog results in decreased activity of protein:
- ABCC1, PTGS2 (PMID 12142058)
- AKR1C3 (PMID 17950253)
- PTGS1 (PMID 16141368)

The compound results in decreased phosphorylation of protein:
- MAPK1, MAPK3 (PMID 24312908)
- PTK2 (PMID 12037131)
- RB1 (PMID 18791128)

The compound results in decreased expression of protein modified form:
- AKT1 (PMID 17654042)
- CDK2 (PMID 19428934)
- STAT1 (PMID 16572323)

The compound results in increased secretion of protein:
- IL1B, IL6, TNF (PMID 10772282)

The compound results in increased cleavage of protein:
- BID (PMID 15812552)
- PARP1 (PMID 11532860)

The compound analog affects the activity of protein:
- ABCC1 (PMID 15715484)

The compound binds to protein:
- AKR1C3 (PMID 14996743)

The compound affects the cleavage of protein:
- APP (PMID 11700559)

The compound affects the activity of protein:
- CYP4A11 (PMID 37499995)

The compound results in increased localization of protein:
- NFE2L2 (PMID 11909699)

The compound analog results in increased activity of protein:
- PPARG (PMID 17602619)

The compound results in decreased expression of protein alternative form:
- PRKCB (PMID 10702201)

The compound results in increased expression of protein alternative form:
- PRKCB (PMID 10702201)

The compound results in increased expression of:
- PTGS2 (PMID 11840453)

Interactions in context:
- [INS protein co-treated with Dexamethasone co-treated with 1-Methyl-3-isobutylxanthine co-treated with the compound co-treated with bisphenol A] results in decreased expression of A2M mRNA (PMID 28628672)
- [INS protein co-treated with Dexamethasone co-treated with 1-Methyl-3-isobutylxanthine co-treated with the compound co-treated with bisphenol S] results in decreased expression of A2M mRNA (PMID 28628672)
- [INS protein co-treated with Dexamethasone co-treated with 1-Methyl-3-isobutylxanthine co-treated with the compound co-treated with bisphenol F] results in increased expression of AAMDC mRNA (PMID 28628672)
- [INS protein co-treated with Dexamethasone co-treated with 1-Methyl-3-isobutylxanthine co-treated with the compound co-treated with bisphenol S] results in increased expression of AAMDC mRNA (PMID 28628672)
- [INS protein co-treated with Dexamethasone co-treated with 1-Methyl-3-isobutylxanthine co-treated with the compound co-treated with bisphenol A] results in increased expression of AAMP mRNA (PMID 28628672)
- [INS protein co-treated with Dexamethasone co-treated with 1-Methyl-3-isobutylxanthine co-treated with the compound co-treated with bisphenol A] results in decreased expression of ABCA11P mRNA (PMID 28628672)
- [INS protein co-treated with Dexamethasone co-treated with 1-Methyl-3-isobutylxanthine co-treated with the compound co-treated with bisphenol F] results in decreased expression of ABCA11P mRNA (PMID 28628672)
- [INS protein co-treated with Dexamethasone co-treated with 1-Methyl-3-isobutylxanthine co-treated with the compound co-treated with bisphenol S] results in decreased expression of ABCA11P mRNA (PMID 28628672)
- the compound inhibits the reaction [ABCB11 protein results in increased transport of Taurocholic Acid] (PMID 24014644)
- [INS protein co-treated with Dexamethasone co-treated with 1-Methyl-3-isobutylxanthine co-treated with the compound co-treated with bisphenol F] results in increased expression of ABCB9 mRNA (PMID 28628672)
- [Doxorubicin results in decreased expression of ABCC1 mRNA] which results in increased susceptibility to the compound (PMID 16331495)
- [the compound affects the activity of ABCC1 protein] which results in increased abundance of fluorexon (PMID 18204840)
- the compound affects the reaction [ABCC1 protein results in increased transport of Valproic Acid] (PMID 15066675)
- the compound inhibits the reaction [ABCC1 protein affects the export of 5-carboxyfluorescein diacetate] (PMID 16636798)
- the compound inhibits the reaction [ABCC1 protein results in decreased susceptibility to Doxorubicin] (PMID 17940500)
- the compound inhibits the reaction [ABCC1 protein results in increased export of 2',7'-bis-(carboxypropyl)-5(6)-carboxyfluorescein] (PMID 16101123)
- the compound inhibits the reaction [5-Methoxypsoralen results in decreased activity of ABCC2 protein] (PMID 29079042)
- the compound inhibits the reaction [[5-Methoxypsoralen results in decreased activity of ABCC2 protein] which results in decreased export of and results in increased abundance of Daunorubicin] (PMID 29079042)
- the compound inhibits the reaction [ABCC2 protein affects the export of 5-carboxyfluorescein diacetate] (PMID 16636798)
- the compound inhibits the reaction [Methoxsalen results in decreased activity of ABCC2 protein] (PMID 29079042)
- the compound inhibits the reaction [[Methoxsalen results in decreased activity of ABCC2 protein] which results in decreased export of and results in increased abundance of Daunorubicin] (PMID 29079042)
- the compound promotes the reaction [ABCC2 protein affects the transport of estradiol-17 beta-glucuronide] (PMID 12702717, 12704183)
- the compound inhibits the reaction [ABCC3 protein affects the export of 5-carboxyfluorescein diacetate] (PMID 16636798)
- the compound inhibits the reaction [ABCC3 protein affects the transport of estradiol-17 beta-glucuronide] (PMID 12704183)
- [INS protein co-treated with Dexamethasone co-treated with 1-Methyl-3-isobutylxanthine co-treated with the compound co-treated with bisphenol A] results in decreased expression of ABCC3 mRNA (PMID 28628672)
- [INS protein co-treated with Dexamethasone co-treated with 1-Methyl-3-isobutylxanthine co-treated with the compound co-treated with bisphenol F] results in decreased expression of ABCC3 mRNA (PMID 28628672)
- [INS protein co-treated with Dexamethasone co-treated with 1-Methyl-3-isobutylxanthine co-treated with the compound co-treated with bisphenol S] results in decreased expression of ABCC3 mRNA (PMID 28628672)
- [INS protein co-treated with Dexamethasone co-treated with 1-Methyl-3-isobutylxanthine co-treated with the compound co-treated with bisphenol S] results in decreased expression of ABCC5 mRNA (PMID 28628672)
- the compound inhibits the reaction [ABCC6 protein affects the transport of N-ethylmaleimide-S-glutathione] (PMID 11880368)
- [INS protein co-treated with Dexamethasone co-treated with 1-Methyl-3-isobutylxanthine co-treated with the compound] results in increased expression of ABCD2 mRNA (PMID 28628672)
- [INS protein co-treated with Dexamethasone co-treated with 1-Methyl-3-isobutylxanthine co-treated with the compound co-treated with bisphenol F] results in decreased expression of ABCF1 mRNA (PMID 28628672)
- [INS protein co-treated with Dexamethasone co-treated with 1-Methyl-3-isobutylxanthine co-treated with the compound co-treated with bisphenol A] results in decreased expression of ABHD11 mRNA (PMID 28628672)
- [INS protein co-treated with Dexamethasone co-treated with 1-Methyl-3-isobutylxanthine co-treated with the compound co-treated with bisphenol S] results in increased expression of ABHD17C mRNA (PMID 28628672)
- [INS protein co-treated with Dexamethasone co-treated with 1-Methyl-3-isobutylxanthine co-treated with the compound co-treated with bisphenol F] results in decreased expression of ABHD2 mRNA (PMID 28628672)
- [INS protein co-treated with Dexamethasone co-treated with 1-Methyl-3-isobutylxanthine co-treated with the compound co-treated with bisphenol S] results in decreased expression of ABHD2 mRNA (PMID 28628672)
- [INS protein co-treated with Dexamethasone co-treated with 1-Methyl-3-isobutylxanthine co-treated with the compound co-treated with bisphenol A] results in increased expression of ABHD5 mRNA (PMID 28628672)
- [INS protein co-treated with Dexamethasone co-treated with 1-Methyl-3-isobutylxanthine co-treated with the compound co-treated with bisphenol S] results in increased expression of ABHD5 mRNA (PMID 28628672)
- [INS protein co-treated with Dexamethasone co-treated with 1-Methyl-3-isobutylxanthine co-treated with the compound co-treated with bisphenol A] results in decreased expression of ABI2 mRNA (PMID 28628672)
- [INS protein co-treated with Dexamethasone co-treated with 1-Methyl-3-isobutylxanthine co-treated with the compound co-treated with bisphenol F] results in increased expression of ABI3 mRNA (PMID 28628672)
- [INS protein co-treated with Dexamethasone co-treated with 1-Methyl-3-isobutylxanthine co-treated with the compound] results in decreased expression of ABI3BP mRNA (PMID 28628672)
- [INS protein co-treated with Dexamethasone co-treated with 1-Methyl-3-isobutylxanthine co-treated with the compound co-treated with bisphenol F] results in decreased expression of ABL2 mRNA (PMID 28628672)
- [INS protein co-treated with Dexamethasone co-treated with 1-Methyl-3-isobutylxanthine co-treated with the compound co-treated with bisphenol A] results in decreased expression of ABLIM2 mRNA (PMID 28628672)
- [INS protein co-treated with Dexamethasone co-treated with 1-Methyl-3-isobutylxanthine co-treated with the compound] results in increased expression of ABLIM2 mRNA (PMID 28628672)
- [INS protein co-treated with Dexamethasone co-treated with 1-Methyl-3-isobutylxanthine co-treated with the compound co-treated with bisphenol A] results in decreased expression of ABRACL mRNA (PMID 28628672)
- [INS protein co-treated with Dexamethasone co-treated with 1-Methyl-3-isobutylxanthine co-treated with the compound] results in increased expression of ACACB mRNA (PMID 28628672)
- [INS protein co-treated with Dexamethasone co-treated with 1-Methyl-3-isobutylxanthine co-treated with the compound co-treated with bisphenol S] results in decreased expression of ACAD8 mRNA (PMID 28628672)
- [INS protein co-treated with Dexamethasone co-treated with 1-Methyl-3-isobutylxanthine co-treated with the compound co-treated with bisphenol A] results in decreased expression of ACAD9 mRNA (PMID 28628672)
- [INS protein co-treated with Dexamethasone co-treated with 1-Methyl-3-isobutylxanthine co-treated with the compound co-treated with bisphenol F] results in decreased expression of ACAD9 mRNA (PMID 28628672)
- [INS protein co-treated with Dexamethasone co-treated with 1-Methyl-3-isobutylxanthine co-treated with the compound co-treated with bisphenol A] results in decreased expression of ACAN mRNA (PMID 28628672)
- [INS protein co-treated with Dexamethasone co-treated with 1-Methyl-3-isobutylxanthine co-treated with the compound co-treated with bisphenol F] results in decreased expression of ACAN mRNA (PMID 28628672)
- [INS protein co-treated with Dexamethasone co-treated with 1-Methyl-3-isobutylxanthine co-treated with the compound co-treated with bisphenol S] results in decreased expression of ACAN mRNA (PMID 28628672)
- [INS protein co-treated with Dexamethasone co-treated with 1-Methyl-3-isobutylxanthine co-treated with the compound co-treated with bisphenol F] results in decreased expression of ACAT1 mRNA (PMID 28628672)
- [INS protein co-treated with Dexamethasone co-treated with 1-Methyl-3-isobutylxanthine co-treated with the compound co-treated with bisphenol S] results in decreased expression of ACAT1 mRNA (PMID 28628672)
- [INS protein co-treated with Dexamethasone co-treated with 1-Methyl-3-isobutylxanthine co-treated with the compound co-treated with bisphenol F] results in decreased expression of ACBD5 mRNA (PMID 28628672)
- [INS protein co-treated with Dexamethasone co-treated with 1-Methyl-3-isobutylxanthine co-treated with the compound co-treated with bisphenol S] results in decreased expression of ACBD5 mRNA (PMID 28628672)
- [INS protein co-treated with Dexamethasone co-treated with 1-Methyl-3-isobutylxanthine co-treated with the compound co-treated with bisphenol A] results in increased expression of ACBD7 mRNA (PMID 28628672)
- [INS protein co-treated with Dexamethasone co-treated with 1-Methyl-3-isobutylxanthine co-treated with the compound co-treated with bisphenol F] results in increased expression of ACBD7 mRNA (PMID 28628672)
- the compound promotes the reaction [VEGFA protein results in increased expression of ACE protein] (PMID 11158990)
- [INS protein co-treated with Dexamethasone co-treated with 1-Methyl-3-isobutylxanthine co-treated with the compound co-treated with bisphenol A] results in decreased expression of ACIN1 mRNA (PMID 28628672)
- [INS protein co-treated with Dexamethasone co-treated with 1-Methyl-3-isobutylxanthine co-treated with the compound co-treated with bisphenol F] results in decreased expression of ACIN1 mRNA (PMID 28628672)
- [INS protein co-treated with Dexamethasone co-treated with 1-Methyl-3-isobutylxanthine co-treated with the compound co-treated with bisphenol S] results in decreased expression of ACIN1 mRNA (PMID 28628672)
- [INS protein co-treated with Dexamethasone co-treated with 1-Methyl-3-isobutylxanthine co-treated with the compound co-treated with bisphenol F] results in increased expression of ACOT11 mRNA (PMID 28628672)
- [INS protein co-treated with Dexamethasone co-treated with 1-Methyl-3-isobutylxanthine co-treated with the compound co-treated with bisphenol A] results in decreased expression of ACOT7 mRNA (PMID 28628672)
- [INS protein co-treated with Dexamethasone co-treated with 1-Methyl-3-isobutylxanthine co-treated with the compound co-treated with bisphenol F] results in decreased expression of ACOT7 mRNA (PMID 28628672)
- [INS protein co-treated with Dexamethasone co-treated with 1-Methyl-3-isobutylxanthine co-treated with the compound co-treated with bisphenol A] results in decreased expression of ACP4 mRNA (PMID 28628672)
- [INS protein co-treated with Dexamethasone co-treated with 1-Methyl-3-isobutylxanthine co-treated with the compound] results in increased expression of ACSF2 mRNA (PMID 28628672)
- [INS protein co-treated with Dexamethasone co-treated with 1-Methyl-3-isobutylxanthine co-treated with the compound co-treated with bisphenol A] results in decreased expression of ACSL1 mRNA (PMID 28628672)
- [INS protein co-treated with Dexamethasone co-treated with 1-Methyl-3-isobutylxanthine co-treated with the compound co-treated with bisphenol F] results in decreased expression of ACSL1 mRNA (PMID 28628672)
- [INS protein co-treated with Dexamethasone co-treated with 1-Methyl-3-isobutylxanthine co-treated with the compound] results in increased expression of ACSL1 mRNA (PMID 28628672)
- [INS protein co-treated with Dexamethasone co-treated with 1-Methyl-3-isobutylxanthine co-treated with the compound] results in increased expression of ACSS2 mRNA (PMID 28628672)
- [INS protein co-treated with Dexamethasone co-treated with 1-Methyl-3-isobutylxanthine co-treated with the compound co-treated with bisphenol A] results in decreased expression of ACTN1 mRNA (PMID 28628672)
- [INS protein co-treated with Dexamethasone co-treated with 1-Methyl-3-isobutylxanthine co-treated with the compound co-treated with bisphenol F] results in increased expression of ACTR1A mRNA (PMID 28628672)
- [INS protein co-treated with Dexamethasone co-treated with 1-Methyl-3-isobutylxanthine co-treated with the compound co-treated with bisphenol F] results in increased expression of ACTR2 mRNA (PMID 28628672)
- [INS protein co-treated with Dexamethasone co-treated with 1-Methyl-3-isobutylxanthine co-treated with the compound co-treated with bisphenol A] results in decreased expression of ACTR3 mRNA (PMID 28628672)
- [INS protein co-treated with Dexamethasone co-treated with 1-Methyl-3-isobutylxanthine co-treated with the compound co-treated with bisphenol F] results in increased expression of ACTR6 mRNA (PMID 28628672)
- [INS protein co-treated with Dexamethasone co-treated with 1-Methyl-3-isobutylxanthine co-treated with the compound co-treated with bisphenol A] results in decreased expression of ACVR1C mRNA (PMID 28628672)
- [INS protein co-treated with Dexamethasone co-treated with 1-Methyl-3-isobutylxanthine co-treated with the compound] results in increased expression of ACVR1C mRNA (PMID 28628672)
- [INS protein co-treated with Dexamethasone co-treated with 1-Methyl-3-isobutylxanthine co-treated with the compound co-treated with bisphenol A] results in increased expression of ACVRL1 mRNA (PMID 28628672)
- [INS protein co-treated with Dexamethasone co-treated with 1-Methyl-3-isobutylxanthine co-treated with the compound co-treated with bisphenol F] results in increased expression of ADA mRNA (PMID 28628672)
- [INS protein co-treated with Dexamethasone co-treated with 1-Methyl-3-isobutylxanthine co-treated with the compound co-treated with bisphenol A] results in decreased expression of ADAM15 mRNA (PMID 28628672)
- [INS protein co-treated with Dexamethasone co-treated with 1-Methyl-3-isobutylxanthine co-treated with the compound co-treated with bisphenol F] results in increased expression of ADAM17 mRNA (PMID 28628672)
- [INS protein co-treated with Dexamethasone co-treated with 1-Methyl-3-isobutylxanthine co-treated with the compound] results in decreased expression of ADAM19 mRNA (PMID 28628672)
- [INS protein co-treated with Dexamethasone co-treated with 1-Methyl-3-isobutylxanthine co-treated with the compound co-treated with bisphenol A] results in increased expression of ADAMTS9 mRNA (PMID 28628672)
- [INS protein co-treated with Dexamethasone co-treated with 1-Methyl-3-isobutylxanthine co-treated with the compound] results in increased expression of ADAMTS9 mRNA (PMID 28628672)
- [INS protein co-treated with Dexamethasone co-treated with 1-Methyl-3-isobutylxanthine co-treated with the compound co-treated with bisphenol F] results in decreased expression of ADAMTSL1 mRNA (PMID 28628672)
- [INS protein co-treated with Dexamethasone co-treated with 1-Methyl-3-isobutylxanthine co-treated with the compound co-treated with bisphenol S] results in decreased expression of ADAMTSL1 mRNA (PMID 28628672)
- [INS protein co-treated with Dexamethasone co-treated with 1-Methyl-3-isobutylxanthine co-treated with the compound co-treated with bisphenol S] results in increased expression of ADCY1 mRNA (PMID 28628672)
- [INS protein co-treated with Dexamethasone co-treated with 1-Methyl-3-isobutylxanthine co-treated with the compound co-treated with bisphenol A] results in increased expression of ADCY3 mRNA (PMID 28628672)
- [INS protein co-treated with Dexamethasone co-treated with 1-Methyl-3-isobutylxanthine co-treated with the compound co-treated with bisphenol A] results in decreased expression of ADCY4 mRNA (PMID 28628672)
- [INS protein co-treated with Dexamethasone co-treated with 1-Methyl-3-isobutylxanthine co-treated with the compound co-treated with bisphenol F] results in decreased expression of ADCY4 mRNA (PMID 28628672)
- [INS protein co-treated with Dexamethasone co-treated with 1-Methyl-3-isobutylxanthine co-treated with the compound co-treated with bisphenol S] results in decreased expression of ADCY4 mRNA (PMID 28628672)
- [INS protein co-treated with Dexamethasone co-treated with 1-Methyl-3-isobutylxanthine co-treated with the compound co-treated with bisphenol A] results in decreased expression of ADCY6 mRNA (PMID 28628672)
- [INS protein co-treated with Dexamethasone co-treated with 1-Methyl-3-isobutylxanthine co-treated with the compound co-treated with bisphenol F] results in decreased expression of ADCY6 mRNA (PMID 28628672)
- [INS protein co-treated with Dexamethasone co-treated with 1-Methyl-3-isobutylxanthine co-treated with the compound co-treated with bisphenol S] results in decreased expression of ADCY6 mRNA (PMID 28628672)
- [INS protein co-treated with Dexamethasone co-treated with 1-Methyl-3-isobutylxanthine co-treated with the compound co-treated with bisphenol A] results in increased expression of ADD3 mRNA (PMID 28628672)
- [INS protein co-treated with Dexamethasone co-treated with 1-Methyl-3-isobutylxanthine co-treated with the compound co-treated with bisphenol A] results in increased expression of ADGRD1 mRNA (PMID 28628672)
- [INS protein co-treated with Dexamethasone co-treated with 1-Methyl-3-isobutylxanthine co-treated with the compound co-treated with bisphenol A] results in decreased expression of ADGRL2 mRNA (PMID 28628672)
- [INS protein co-treated with Dexamethasone co-treated with 1-Methyl-3-isobutylxanthine co-treated with the compound] results in increased expression of ADH1A mRNA (PMID 28628672)
- [INS protein co-treated with Dexamethasone co-treated with 1-Methyl-3-isobutylxanthine co-treated with the compound] results in increased expression of ADH1C mRNA (PMID 28628672)
- [INS protein co-treated with Dexamethasone co-treated with 1-Methyl-3-isobutylxanthine co-treated with the compound] results in increased expression of ADH4 mRNA (PMID 28628672)
- [INS protein co-treated with Dexamethasone co-treated with 1-Methyl-3-isobutylxanthine co-treated with the compound co-treated with bisphenol A] results in increased expression of ADHFE1 mRNA (PMID 28628672)
- [INS protein co-treated with Dexamethasone co-treated with 1-Methyl-3-isobutylxanthine co-treated with the compound] results in increased expression of ADIPOQ mRNA (PMID 28628672)
- [Rosiglitazone co-treated with 1-Methyl-3-isobutylxanthine co-treated with Dexamethasone co-treated with the compound co-treated with INS protein] results in increased expression of ADIPOQ mRNA (PMID 23086663)
- [triflumizol co-treated with 1-Methyl-3-isobutylxanthine co-treated with Dexamethasone co-treated with the compound co-treated with INS protein] results in increased expression of ADIPOQ mRNA (PMID 23086663)
- [INS protein co-treated with Dexamethasone co-treated with 1-Methyl-3-isobutylxanthine co-treated with the compound] results in increased expression of ADIRF mRNA (PMID 28628672)
- [INS protein co-treated with Dexamethasone co-treated with 1-Methyl-3-isobutylxanthine co-treated with the compound co-treated with bisphenol F] results in increased expression of ADO mRNA (PMID 28628672)
- [INS protein co-treated with Dexamethasone co-treated with 1-Methyl-3-isobutylxanthine co-treated with the compound co-treated with bisphenol A] results in decreased expression of ADORA2B mRNA (PMID 28628672)
- [INS protein co-treated with Dexamethasone co-treated with 1-Methyl-3-isobutylxanthine co-treated with the compound co-treated with bisphenol F] results in decreased expression of ADPGK mRNA (PMID 28628672)
- [INS protein co-treated with Dexamethasone co-treated with 1-Methyl-3-isobutylxanthine co-treated with the compound co-treated with bisphenol A] results in increased expression of ADRA1B mRNA (PMID 28628672)
- [INS protein co-treated with Dexamethasone co-treated with 1-Methyl-3-isobutylxanthine co-treated with the compound co-treated with bisphenol F] results in increased expression of ADRA2A mRNA (PMID 28628672)
- [INS protein co-treated with Dexamethasone co-treated with 1-Methyl-3-isobutylxanthine co-treated with the compound] results in increased expression of ADRA2A mRNA (PMID 28628672)
- [INS protein co-treated with Dexamethasone co-treated with 1-Methyl-3-isobutylxanthine co-treated with the compound co-treated with bisphenol S] results in decreased expression of ADRA2C mRNA (PMID 28628672)
- [INS protein co-treated with Dexamethasone co-treated with 1-Methyl-3-isobutylxanthine co-treated with the compound co-treated with bisphenol F] results in decreased expression of AFF1 mRNA (PMID 28628672)
- [INS protein co-treated with Dexamethasone co-treated with 1-Methyl-3-isobutylxanthine co-treated with the compound co-treated with bisphenol S] results in decreased expression of AFF1 mRNA (PMID 28628672)
- [INS protein co-treated with Dexamethasone co-treated with 1-Methyl-3-isobutylxanthine co-treated with the compound co-treated with bisphenol A] results in decreased expression of AFF4 mRNA (PMID 28628672)
- [INS protein co-treated with Dexamethasone co-treated with 1-Methyl-3-isobutylxanthine co-treated with the compound co-treated with bisphenol F] results in decreased expression of AFF4 mRNA (PMID 28628672)
- [INS protein co-treated with Dexamethasone co-treated with 1-Methyl-3-isobutylxanthine co-treated with the compound co-treated with bisphenol F] results in decreased expression of AFG3L1P mRNA (PMID 28628672)
- [INS protein co-treated with Dexamethasone co-treated with 1-Methyl-3-isobutylxanthine co-treated with the compound co-treated with bisphenol S] results in decreased expression of AFG3L1P mRNA (PMID 28628672)

Compound: Indomethacin (MeSH D007213)
